Protein Synthesis: Aspartic Acid
Source: PathBank, through Pathway Commons. Organism: Homo sapiens.
The pairs below are inferred automatically from reactions and complexes. Any citations are for those, not for the pair itself.

Network:
- Each of adenosine 5'-monophosphate, L-aspartic acid is consumed under control of DARS1.
- adenosine 5'-monophosphate is used to produce ATP, L-aspartic acid.
- L-aspartic acid is used to produce adenosine 5'-monophosphate.
- DARS1 controls production of L-aspartic acid, adenosine 5'-monophosphate.
- adenosine 5'-monophosphate reacts with diphosphate(4-).
- Found in complexes with one another: FAU, RACK1, RPL10, RPL10A, RPL11, RPL12, RPL13, RPL13A, RPL14, RPL15, RPL17, RPL18, RPL18A, RPL19, RPL21, RPL22, RPL23, RPL23A, RPL24, RPL26, RPL27, RPL27A, RPL28, RPL29, RPL3, RPL30, RPL31, RPL32, RPL34, RPL35, RPL35A, RPL36, RPL36A, RPL37, RPL37A, RPL38, RPL39, RPL4, RPL41, RPL5, RPL6, RPL7, RPL7A, RPL8, RPL9, RPLP0, RPLP1, RPLP2, RPS10, RPS11, RPS12, RPS13, RPS14, RPS15, RPS15A, RPS16, RPS17, RPS18, RPS19, RPS2, RPS20, RPS21, RPS23, RPS24, RPS25, RPS26, RPS27, RPS28, RPS29, RPS3, RPS3A, RPS4X, RPS5, RPS6, RPS7, RPS8, RPS9, RPSA, UBA52 [PMID 11960984, 12777385, 14681386, 14681455, 14743216, 15883184 and 7 more].
- Found in complexes with one another: FAU, RACK1, RPL10, RPL10A, RPL11, RPL12, RPL13, RPL13A, RPL14, RPL15, RPL17, RPL18, RPL18A, RPL19, RPL21, RPL22, RPL23, RPL23A, RPL24, RPL26, RPL27, RPL27A, RPL28, RPL29, RPL3, RPL30, RPL31, RPL32, RPL34, RPL35, RPL35A, RPL36, RPL36A, RPL37, RPL37A, RPL38, RPL39, RPL4, RPL41, RPL5, RPL6, RPL7, RPL7A, RPL8, RPL9P7, RPLP0, RPLP1, RPLP2, RPS10, RPS11, RPS12, RPS13, RPS14, RPS15, RPS15A, RPS16, RPS17, RPS18, RPS19, RPS2, RPS20, RPS21, RPS23, RPS24, RPS25, RPS26, RPS27, RPS28, RPS29, RPS3, RPS3A, RPS4X, RPS5, RPS6, RPS7, RPS8, RPS9, RPSA, UBA52 [PMID 12777385, 14681386, 14681455, 25901680, 26684695, 30075139 and 2 more].
- Found in complexes with one another: FAU, RACK1, RPL10, RPL10A, RPL11, RPL12, RPL13, RPL13A, RPL14, RPL15, RPL17, RPL18, RPL18A, RPL19, RPL21, RPL22, RPL23, RPL23A, RPL24, RPL26, RPL27, RPL27A, RPL28, RPL29, RPL3, RPL30, RPL31, RPL32, RPL34, RPL35, RPL35A, RPL36, RPL36A, RPL37, RPL37A, RPL38, RPL39, RPL4, RPL41, RPL5, RPL6, RPL7, RPL7A, RPL8, RPL9P8, RPLP0, RPLP1, RPLP2, RPS10, RPS11, RPS12, RPS13, RPS14, RPS15, RPS15A, RPS16, RPS17, RPS18, RPS19, RPS2, RPS20, RPS21, RPS23, RPS24, RPS25, RPS26, RPS27, RPS28, RPS29, RPS3, RPS3A, RPS4X, RPS5, RPS6, RPS7, RPS8, RPS9, RPSA, UBA52 [PMID 12777385, 14681386, 14681455, 25901680, 26684695, 30075139 and 2 more].

Genes (82): DARS1, FAU, RACK1, RPL10, RPL10A, RPL11, RPL12, RPL13, RPL13A, RPL14, RPL15, RPL17, RPL18, RPL18A, RPL19, RPL21, RPL22, RPL23, RPL23A, RPL24, RPL26, RPL27, RPL27A, RPL28, RPL29, RPL3, RPL30, RPL31, RPL32, RPL34, RPL35, RPL35A, RPL36, RPL36A, RPL37, RPL37A, RPL38, RPL39, RPL4, RPL41, RPL5, RPL6, RPL7, RPL7A, RPL8, RPL9, RPL9P7, RPL9P8, RPLP0, RPLP1, RPLP2, RPS10, RPS11, RPS12, RPS13, RPS14, RPS15, RPS15A, RPS16, RPS17, RPS18, RPS19, RPS2, RPS20, RPS21, RPS23, RPS24, RPS25, RPS26, RPS27, RPS28, RPS29, RPS3, RPS3A, RPS4X, RPS5, RPS6, RPS7, RPS8, RPS9, RPSA, UBA52
Small molecules (4): ATP; L-aspartic acid; adenosine 5'-monophosphate; diphosphate(4-)